Pathway figure: Plausible product‐forming steps for ring‐opening of C3H5ClO with CH3OH over Al‐BEA
Paper: PMC12684356
